Formation of neuronal progenitor and neuronal BAF (npBAF and nBAF)

Organism: Homo sapiens
Source: Reactome R-HSA-9934037

Studies in mice have identified two distinct BAF complexes that regulate neuronal differentiation, exemplifying the combinatorial control of BAF activity through changes to complex composition (reviewed in Staahl and Crabtree, 2013; Kadoch and Crabtree, 2015; Innis and Cabot, 2020; Cenik and Shilatifard, 2021. Neuronal progenitor and neural stem cells contain an npBAF complex that is required for multipotency and proliferation; this complex is characterized by the presence of ACTL6A, SS18 and BAF45 family members DPF2 or PHF10 (Lessard et al, 2007; Staahl et al, 2013). Mature neurons that have exited the cell cycle, in contrast, contain a nBAF complex characterized by ACTL6B, the SS18 family member SS18L1 and DPF45 family members DPF1 and DPF3 (Lessard et al, 2007; Staahl et al, 2013).
Evidence (PubMed): 33143733, 32958894, 17640523, 24090879, 23785148, 26601204

Parent pathway: SWI/SNF chromatin remodelers

Steps in order:

Step 1. Formation of neuronal progenitor BAF (npBAF)
Reaction: ARID1B + SMARCA2 + esBAF -> npBAF + SMARCD2
Compartment: nucleoplasm
Studies in mice identified a neural progenitor (np) BAF complex that is required for the proliferation of neural stem and progenitor cells (Lessard et al, 2007; Staahl et al, 2013). These complexes differ slightly from esBAF complexes in subunit composition. npBAF complexes contain either SMARCA4 or SMARCA2 as catalytic subunits, may contain either ARID1A or ARID1B, and contain SMARCD1 and SMARCD3 but not SMARCD2 (Lessard et al, 2007; Stahl et al, 2013; reviewed in Staahl and Crabtree, 2013; Kadoch and Crabtree, 2015; Cenik and Shilatifard, 2021; Innis and Cabot, 2020).
Where:
  esBAF = complex of SMARCC1:SMARCC2 dimer:SMARCD1:SMARCE1:SMARCB1ARID1A:DPF2, PHF10, SMARCA4, BCL11A,B-containing ATPase module
  SMARCC1:SMARCC2 dimer:SMARCD1:SMARCE1:SMARCB1ARID1A:DPF2, PHF10 = complex of DPF2,PHF10, SMARCC1:SMARCC2 dimer:SMARCD1:SMARCE1:SMARCB1:ARID1A
  DPF2,PHF10 = any of PHF10, DPF2
  SMARCC1:SMARCC2 dimer:SMARCD1:SMARCE1:SMARCB1:ARID1A = complex of SMARCC1:SMARCC2 dimer:SMARCD1:SMARCE1:SMARCB1, ARID1A
  SMARCC1:SMARCC2 dimer:SMARCD1:SMARCE1:SMARCB1 = complex of SMARCB1, SMARCC1:SMARCC2 dimer:SMARCD, SMARCE1
  SMARCC1:SMARCC2 dimer:SMARCD = complex of SMARCD1, (SMARCD2, SMARCD3), SMARCC1:SMARCC2 dimer
  SMARCD1, (SMARCD2, SMARCD3) = any of SMARCD1, SMARCD2, SMARCD3
  SMARCC1:SMARCC2 dimer = complex of SMARCC2, SMARCC1
  SMARCA4, BCL11A,B-containing ATPase module = complex of SS18, SMARCA4, BCL7A,B,C, BCL11A, BCL11B, ACTL6A, ACTB
  BCL7A,B,C = any of BCL7A, BCL7B, BCL7C
  BCL11A, BCL11B = any of BCL11A, BCL11B
  npBAF = complex of SS18, DPF2,PHF10, SMARCB1, BCL7A,B,C, ARID1A,B, BCL11A, BCL11B, SMARCE1, SMARCC1:SMARCC2 dimer, ACTB, ACTL6A, SMARCD1, SMARCD3, SMARCA2,SMARCA4
  ARID1A,B = any of ARID1A, ARID1B
  SMARCD1, SMARCD3 = any of SMARCD1, SMARCD3
  SMARCA2,SMARCA4 = any of SMARCA2, SMARCA4
Evidence (PubMed): 33143733, 32958894, 17640523, 24090879, 23785148, 26601204
Follows, from another pathway: SMARCA4, BCL11A,B-containing ATPase module binds SMARCC1:SMACC2 dimer:SMARCD1:SMARCE1:SMARCB1:ARID1A:DPF2, PHF10 (in Formation of the embryonic stem cell BAF (esBAF) complex)
Followed by: step 2

Step 2. Formation of neural BAF (nBAF)
Reaction: npBAF + ACTL6B + DPF1, DPF3 + SS18L1 -> SS18 + DPF2,PHF10 + nBAF + ACTL6A
Compartment: nucleoplasm
Biochemical and affinity purification steps performed on mouse ES cells, mouse embryonic fibroblasts and newborn mouse brain extracts identified two distinct BAF complexes governing neuronal differentiation (Olave et al, 2002; Lessard et al, 2007; Staahl et al, 2013). As neuronal progenitors (np) differentiate and exit the mitotic cell cycle, the components of the npBAF complex alter. npBAF-specific subunits ACTL6A, SS18 and DPF2/PHF10 are replaced by neuron-specific subunits ACTL6B, SS18L1 and DPF1 or DPF3 (Olave et al, 2002; Lessard et al, 2007; Staahl et al, 2013; reviewed in Staahl and Crabtree, 2013; Kadoch and Crabtree, 2015; Innis and Cabot, 2020; Cenik and Shilatifard, 2021). PHF10/BAF45A and ACTL6A/BAF53A are required for proliferation of neural stem cells, and extending the expression of these subunits disrupts neuronal differentiation (Lessard et al, 2007).
Where:
  DPF1, DPF3 = any of DPF1, DPF3
  nBAF = complex of ACTL6B, DPF1, DPF3, SMARCB1, BCL7A,B,C, ARID1A,B, SS18L1, BCL11A, BCL11B, SMARCE1, SMARCC1:SMARCC2 dimer, ACTB, SMARCD1, SMARCD3, SMARCA2,SMARCA4
Evidence (PubMed): 33143733, 32958894, 17640523, 24090879, 12368262, 23785148, 26601204

Genes (25): ACTB, ACTL6A, ACTL6B, ARID1A, ARID1B, BCL11A, BCL11B, BCL7A, BCL7B, BCL7C, DPF1, DPF2, DPF3, PHF10, SMARCA2, SMARCA4, SMARCB1, SMARCC1, SMARCC2, SMARCD1, SMARCD2, SMARCD3, SMARCE1, SS18, SS18L1